Carvedilol Action Pathway (SMP0000367, PW000388)

Organism: Homo sapiens
Category: Metabolite Pathway / Drug Action

Summary:
Carvedilol, trade name Coreg, is a nonselective beta-blocker that blocks both alpha and beta receptors of the heart and blood vessels. It is prescribed to treat hypertension, stable angina pectoris and congestive heart failure. Carvedilol also blocks calcium channels. Its activity decreases heart rate, myocardial contractility and oxygen demand and decreases vascular resistance. It also posses a unique feature for a beta-blocker, it has an anti-free-radical effect. This effect may prevent free radical damage to treat chronic heart failure.

Reactions and transport:
1. Transport: 3 Sodium [Extracellular Space] + Calcium [Cytosol] => Calcium [Extracellular Space] + 3 Sodium [Cytosol]; transporter: Sodium/calcium exchanger 1 (SLC8A1)
2. Transport: Potassium [Cytosol] => Potassium [Extracellular Space]; transporter: Potassium channel subfamily K member 1 (KCNK1), ATP-sensitive inward rectifier potassium channel (IKATP) (KCNJ8, ABCC8, KCNJ11, ABCC9), Voltage-gated rapid delayed rectifying potassium channel (IKr) (KCNE2, KCNH2, ALG10B), Inward rectifier potassium channel (IK1) (KCNJ2, KCNJ4), Voltage-gated slow delayed rectifying potassium channel (IK5) (KCNQ1, KCNE1), Voltage-gated ultra rapid delayed rectifying potassium channel (DLG1, KCNA5), Voltage-gated rapidly activating transient outward delayed rectifying potassium channel (IKto) (KCNIP2, KCND3), Acetylcholine-activated potassium channel (IKACh) (KCNJ5, KCNJ3)
3. Transport: Sodium [Extracellular Space] + Potassium [Cytosol] => Sodium [Cytosol] + Potassium [Extracellular Space]; transporter: Potassium/sodium hyperpolarization-activated cyclic nucleotide-gated channel 4 (HCN4)
4. Transport: 3 Sodium [Cytosol] + 2 Potassium [Extracellular Space] => 3 Sodium [Extracellular Space] + 2 Potassium [Cytosol]; transporter: Sodium/potassium ATPase (ATP1B2, ATP1A1, ATP1B1, FXYD2, ATP1A4, ATP1A2, ATP1B3, ATP1A3)
5. Transport: Sodium [Extracellular Space] => Sodium [Cytosol]; transporter: Voltage-gated sodium channel (INa) (SCN5A, SNTB1, SNTB2, SNTA1)
6. Transport: Calcium [Extracellular Space] => Calcium [Cytosol]; transporter: Voltage-gated T-type calcium channel (ICaT) (CACNA1G, CACNA1H), Voltage-depenent L-type calcium channel (CACNA2D2, CACNB1, CACNA1C)
7. Transport: Calcium [Cytosol] => Calcium [sarcoplasmic reticulum]; transporter: Ryanodine receptor 2 (RYR2)
8. Adenosine triphosphate [Cardiomyocyte, Cytosol] + Water [Cardiomyocyte, Cytosol] + Calcium [Cardiomyocyte, Cytosol] => Adenosine diphosphate [Cardiomyocyte, Cytosol] + Phosphate [Cardiomyocyte, Cytosol] + Calcium [Cardiomyocyte, sarcoplasmic reticulum]; catalysed by Sarcoplasmic/endoplasmic reticulum calcium ATPase 2 (ATP2A2) in sarcoplasmic reticulum; EC 3.6.3.8
9. Troponin + Calcium => Calcium_Troponin; in Cytoplasm

Regulation:
Inhibition (-): Carvedilol; Carvedilol inhibition of Beta-1 adrenergic receptor; Beta-1 adrenergic receptor (ADRB1)
Activation (+): cAMP-dependent protein kinase catalytic subunit alpha (PRKACA) [Cytosol]; cAMP-dependent protein kinase type I-alpha regulatory subunit (PRKAR1A) [Cytosol]; G-protein signalling cascade; Beta-1 adrenergic receptor (ADRB1) [Cell Membrane]
Inhibition (-): Alpha-1A adrenergic receptor (ADRA1A); Carvedilol inhibition of Alpha-1A adrenergic receptor; Carvedilol [Cell Membrane]
Activation (+): cAMP-dependent protein kinase catalytic subunit alpha (PRKACA) [Cytosol]; cAMP-dependent protein kinase catalytic subunit alpha activates Voltage-depenent L-type calcium channel; Voltage-depenent L-type calcium channel (CACNA2D2, CACNA1C, CACNB1) [Cell Membrane]
Activation (+): cAMP-dependent protein kinase catalytic subunit alpha (PRKACA) [Cytosol]; cAMP-dependent protein kinase catalytic subunit alpha activates Ryanodine receptor 2; Ryanodine receptor 2 (RYR2) [sarcoplasmic reticulum]
Activation (+): Calcium [Cytosol]; Calcium activates Ryanodine receptor 2; Ryanodine receptor 2 (RYR2) [sarcoplasmic reticulum]
Activation (+): G-protein signalling cascade; Muscarinic acetylcholine receptor M2 (CHRM2) [Cell Membrane]; Acetylcholine-activated potassium channel (IKACh) (KCNJ5, KCNJ3)
Inhibition (-): Cardiac phospholamban inhibits Sarcoplasmic/endoplasmic reticulum calcium ATPase 2; Sarcoplasmic/endoplasmic reticulum calcium ATPase 2 (ATP2A2); Cardiac phospholamban (PLN) [sarcoplasmic reticulum]
[Calcium:Troponin] activates (+) Tropomyosin (TPM1, TPM2)

Linked pathways:
Muscle Contraction via Tropomyosin; G-protein signalling cascade; Cardiac phospholamban inhibits Sarcoplasmic/endoplasmic reticulum calcium ATPase 2; Carvedilol inhibition of Beta-1 adrenergic receptor; Carvedilol inhibition of Alpha-1A adrenergic receptor; cAMP-dependent protein kinase catalytic subunit alpha activates Voltage-depenent L-type calcium channel; cAMP-dependent protein kinase catalytic subunit alpha activates Ryanodine receptor 2; Calcium activates Ryanodine receptor 2

Proteins:
Sodium/potassium-transporting ATPase subunit alpha-3 (ATP1A3, P13637); Alpha-1A adrenergic receptor (ADRA1A, P35348); Ryanodine receptor 2 (RYR2, Q92736); ATP-binding cassette sub-family C member 8 (ABCC8, Q09428); Sodium channel protein type 5 subunit alpha (SCN5A, Q14524); ATPase, (Na+)/K+ transporting, beta 4 polypeptide (B7ZKV8); Sodium/potassium-transporting ATPase subunit gamma (FXYD2, P54710); Beta-1-syntrophin (SNTB1, Q13884); Troponin; ATP-binding cassette sub-family C member 9 (ABCC9, O60706); Sodium/potassium-transporting ATPase subunit beta-3 (ATP1B3, P54709); Potassium voltage-gated channel subfamily A member 5 (KCNA5, P22460); Disks large homolog 1 (DLG1, Q12959); Sarcoplasmic/endoplasmic reticulum calcium ATPase 2 (ATP2A2, P16615); Sodium/calcium exchanger 1 (SLC8A1, P32418); Inward rectifier potassium channel 2 (KCNJ2, P63252); Muscarinic acetylcholine receptor M2 (CHRM2, P08172); cAMP-dependent protein kinase catalytic subunit alpha (PRKACA, P17612); Sodium/potassium-transporting ATPase subunit beta-1 (ATP1B1, P05026); Sodium/potassium-transporting ATPase subunit beta-2 (ATP1B2, P14415); Voltage-dependent L-type calcium channel subunit alpha-1C (CACNA1C, Q13936); Potassium voltage-gated channel subfamily H member 2 (KCNH2, Q12809); Beta-2-syntrophin (SNTB2, Q13425); Alpha-1-syntrophin (SNTA1, Q13424); Potassium voltage-gated channel subfamily KQT member 1 (KCNQ1, P51787); Sodium/potassium-transporting ATPase subunit alpha-4 (ATP1A4, Q13733); Cardiac phospholamban (PLN, P26678); Potassium/sodium hyperpolarization-activated cyclic nucleotide-gated channel 4 (HCN4, Q9Y3Q4); Sodium/potassium-transporting ATPase subunit alpha-1 (ATP1A1, P05023); Voltage-dependent calcium channel subunit alpha-2/delta-2 (CACNA2D2, Q9NY47); Voltage-dependent T-type calcium channel subunit alpha-1G (CACNA1G, O43497); ATP-sensitive inward rectifier potassium channel 11 (KCNJ11, Q14654); Voltage-dependent T-type calcium channel subunit alpha-1H (CACNA1H, O95180); Voltage-dependent L-type calcium channel subunit beta-1 (CACNB1, Q02641); Beta-1 adrenergic receptor (ADRB1, P08588); cAMP-dependent protein kinase type I-alpha regulatory subunit (PRKAR1A, P10644); Potassium voltage-gated channel subfamily E member 1 (KCNE1, P15382); Kv channel-interacting protein 2 (KCNIP2, Q9NS61); Potassium voltage-gated channel subfamily E member 2 (KCNE2, Q9Y6J6); G protein-activated inward rectifier potassium channel 1 (KCNJ3, P48549); G protein-activated inward rectifier potassium channel 4 (KCNJ5, P48544); Inward rectifier potassium channel 4 (KCNJ4, P48050); Potassium voltage-gated channel subfamily D member 3 (KCND3, Q9UK17); Potassium channel subfamily K member 1 (KCNK1, O00180); Sodium/potassium-transporting ATPase subunit alpha-2 (ATP1A2, P50993); ATP-sensitive inward rectifier potassium channel 8 (KCNJ8, Q15842); Putative Dol-P-Glc:Glc(2)Man(9)GlcNAc(2)-PP-Dol alpha-1,2-glucosyltransferase (ALG10B, Q5I7T1); Tropomyosin beta chain (TPM2, P07951); Tropomyosin alpha-1 chain (TPM1, P09493)

Metabolites:
Adenosine diphosphate; Adenosine triphosphate; Calcium; Carvedilol; Phosphate; Potassium; Sodium; Water

References:
PMID 27147389, PMID 28891709, PMID 23668404, PMID 2825170, PMID 10477438, PMID 15164054, PMID 8396931, PMID 8024574, PMID 8183249, PMID 2430951, PMID 7536695